# probable NAD(P)H dehydrogenase (PA1225)

Organism: Pseudomonas aeruginosa PAO1
Location: Cytoplasmic

## Reactions
NADH-P-OR-NOP + Hydrogen ion + Quinones => Reduced-Quinones + NAD-P-OR-NOP
PLASTOQUINONE + NADH-P-OR-NOP + Hydrogen ion => Plastoquinols + NAD-P-OR-NOP